Overview of glucose and fatty acid metabolism
The Metabolic Signature of Macrophage Responses. Antonella Viola, et al. Front Immunol. 2019;10:1462. PMC6618143, F2

Overview of glucose and fatty acid metabolism. Glucose is converted into pyruvate by glycolysis (red square), in the cytosol. Among the glycolytic intermediates, glucose-6P can be diverted into PPP (green square) sustaining NADPH and ribose-5P production that, in turn, are used for fatty acid or nucleotide and UDP-GlcNAC synthesis, respectively. In hypoxic conditions, pyruvate is preferentially reduced to lactate, whereas in normoxic conditions it is decarboxylated into acetyl-CoA within the mitochondria. Here, acetyl-CoA enters into the TCA cycle, providing reducing agents to the ETC to generate energy. Citrate, an intermediate of the TCA cycle, can be exported into the cytosol where it participates in fatty acid synthesis (FAS; light blue square). Fatty acids can be oxidized via FAO (dark blue square) within the mitochondrial matrix thus generating acetyl-CoA to replenish the TCA cycle. PPP, pentose phosphate pathway; ETC, electron transport chain; TCA, tricarboxylic acid; OXPHOS, oxidative phosphorylation; FAS, fatty acid synthesis; FAO, fatty acid oxidation; Glucose 6-P, glucose 6-phosphate; Fructose 6-P, fructose 6-phosphate; Fructose-1,6-BP, fructose 1-6-biphosphate; G3P, glyceraldeyde 3-phospate; Acetyl-CoA, acetyl-Coenzyme A; α-KG, alpha-ketoglutarate; e-, electrons; CI, CII, CIII, CIV, CV, complex I, II, III, IV, V; UDP-GlcNAC, Uridine diphosphate N-acetylglucosamine.

Automatic matches of the figure's words to Homo sapiens gene names (unchecked): C2, FAS
